pyridoxine 5'-phosphate:oxygen oxidoreductase
KEGG reaction R00278

[Equation]
Pyridoxine phosphate + Oxygen <=> Hydrogen peroxide + Pyridoxal phosphate

[Compounds]
  Oxygen (C00007, O2)
  Pyridoxal phosphate (C00018, C8H10NO6P)
  Hydrogen peroxide (C00027, H2O2)
  Pyridoxine phosphate (C00627, C8H12NO6P)

[Substrate-product pairs]
  Pyridoxal phosphate / Pyridoxine phosphate (RC00116)
  Oxygen / Hydrogen peroxide (RC02755)

[Pathways]
  Vitamin B6 metabolism (map00750)
  Metabolic pathways (map01100)
  Biosynthesis of cofactors (map01240)

[Modules]
  Pyridoxal phosphate biosynthesis, erythrose-4P => pyridoxal-P (M00124)

[Enzymes]
  pyridoxal 5'-phosphate synthase (EC 1.4.3.5)

[Orthologs]
  pyridoxamine 5'-phosphate oxidase (pdxH, PNPO, K00275): human PNPO; budding yeast PDX3, YGR017W; Arabidopsis AT2G46580; E. coli pdxH
  pyridoxal 5'-phosphate synthase / NAD(P)H-hydrate epimerase (PPOX, K23998): Arabidopsis PPOX

[Cross-references]
  RHEA: 15152
